ornithine-citrulline shuttle

Organism: Arabidopsis thaliana
Source: AraCyc 15.0

Identifier: PWY-7060
Pathway class: Photosynthesis
Linked pathways: ammonia -> photorespiration; CO2 -> Calvin-Benson-Bassham cycle; hydrogencarbonate -> photorespiration
Evidence: experimental
References: PMID 15273293

Summary:
In plants photorespiratory glycine oxidation in leaf mitochondria yields ammonia in large amounts. The excessive amount of cytotoxic ammonia inside mitochondria is refixed into glutamate in the chloroplasts [PMID 19555410] since the critical enzyme glutamate synthase (GOGAT) is exclusively located in the chloroplasts. However our knowledge about how ammonia is shuffled from mitochondria into chloroplasts is incomplete. The original thoughts are that ammonia itself is either actively or passively transported into chloroplasts and it is in the chloroplasts where ammonia is refixed. Two other proposals emerged since the discovery of a mitochondrial localized glutamine synthase which suggested that ammonia is refixed into glutamine within mitochondria [PMID 15273293] and transported, in the form of either glutamine [PMID 16143558] or citrulline [PMID 15273293, 8278506] into chloroplasts thereafter. In the form of citrulline, the ornithine-citrulline shuttle not only transfers ammonia from mitochondria to chloroplasts, it also simultaneously transfers one molecule of CO2 that is released from photorespiration back into chloroplasts for refixation. However, this proposed dual-functional shuttle comes with an energy cost. Comparing to the conventional proposal of direct ammonia transfer, it would consume two additional molecules of ATP. On the other hand, the glutamine-glutamate shuttle although only transfers ammonia would not cost any additional energy [PMID 16143558]. Up to date, there is not enough evidence to distinguish which one(s) of the three scenarios operate in vivo.

Reaction steps:
1. ammonium + L-glutamate + ATP => H+ + L-glutamine + ADP + phosphate (EC 6.3.1.2; GLUTAMINESYN-RXN)
   enzyme: glutamine synthetase, encoded by GLN1;1 (AT5G37600.1); Km ATP 300 µM, L-glutamate 11000 µM, ammonia 10 µM; located in cytosol; evidence: experimental, PMID 14757761
   enzyme: glutamine synthetase, encoded by GLN2 (AT5G35630.1); located in chloroplast, mitochondrion; evidence: experimental, PMID 15273293
   enzyme: glutamine synthetase, encoded by GLN1;2 (AT1G66200.3); Km ATP 1100 µM, L-glutamate 3800 µM, ammonia 2450 µM; located in cytosol; evidence: experimental, PMID 14757761
   enzyme: glutamate-ammonia ligase, encoded by GLN1;5 (AT1G48470.1); located in cytosol; evidence: author statement, computational, PMID 14757761
   enzyme: glutamine synthetase, encoded by GLN1;3 (AT3G17820.1); Km ATP 850 µM, L-glutamate 3900 µM, ammonia 1210 µM; located in cytosol; evidence: experimental, PMID 14757761
   enzyme: glutamine synthetase, encoded by GLN1;4 (AT5G16570.1); Km ATP 400 µM, L-glutamate 600 µM, ammonia 48 µM; located in cytosol; evidence: experimental, PMID 14757761
   enzyme: glutamate-ammonia ligase, encoded by AT3G53180.1; evidence: computational
2. 2 ATP + L-glutamine + hydrogencarbonate + H2O => 2 H+ + L-glutamate + 2 ADP + phosphate + carbamoyl phosphate (EC 6.3.5.5; CARBPSYN-RXN)
   enzyme: carbamoylphosphate synthase, encoded by AT1G29900.1 + AT3G27740.1; evidence: author statement, PMID 19555410
3. L-ornithine + carbamoyl phosphate <=> H+ + L-citrulline + phosphate (EC 2.1.3.3; ORNCARBAMTRANSFER-RXN)
   enzyme: ornithine carbamoyltransferase, encoded by OTC (AT1G75330.1); evidence: experimental, PMID 10561504
   enzyme: ornithine carbamoyltransferase, gene not recorded; located in mitochondrion; evidence: experimental, PMID 15273293. Note: The glycine-dependent conversion of ornithine to citrulline was detected in highly purified Arabidopsis leaf mitochondria [PMID 15273292]. It was also found that the product citrulline was exported outside of mitochondria indicating of the presence of a mitochondrial citrulline transporter.
   follows step 8
4. L-citrulline [in] => L-citrulline [out] (TRANS-RXN-227; location: cytosol to mitochondrial lumen)
   enzyme: arginine/citrulline exchanger, encoded by AT1G79900.1; located in mitochondrion; evidence: experimental, PMID 16730327. Note: Followed by the heterologous expression and purification BAC2 was reconstituted into liposomes and assayed for transport activities. BAC2 is a basic amino acid transporter. Arginine was the most efficiently transported substrate. Nonetheless, in addition to arginine uniprot and arginine/arginine exchange, BAC2 was shown to have ornithine/ornithine exchange activity, as well as L-arginine/L-citrulline or L-arginine/other basic amino acids exchange activities [PMID 16730327].   In contrast, BAC1, a close homolog of BAC2, didn't transport citrulline [PMID 12631327].
5. L-citrulline [in] => L-citrulline [out] (TRANS-RXN-228; location: chloroplast stroma to cytosol)
   no enzyme is linked to this step in the database
6. H+ + L-citrulline + phosphate <=> L-ornithine + carbamoyl phosphate (EC 2.1.3.3; RXN-13482)
   enzyme: ornithine carbamoyltransferase, gene not recorded; located in chloroplast; evidence: experimental, PMID 8278506. Note: An ornithine carbamoyltransferase activity was detected in an in vitro assay using purified Arabidopsis chloroplasts. The reaction was found freely reversible.
7. L-ornithine [in] => L-ornithine [out] (TRANS-RXN-229; location: cytosol to chloroplast stroma)
   no enzyme is linked to this step in the database
8. L-ornithine [in] => L-ornithine [out] (TRANS-RXN-230; location: mitochondrial lumen to cytosol)
   enzyme: ornithine/ornithine exchanger, encoded by AT1G79900.1; located in mitochondrion; evidence: experimental, PMID 16730327
9. 2 H+ + carbamoyl phosphate + ADP <=> ammonium + CO2 + ATP (EC 2.7.2.2; CARBAMATE-KINASE-RXN)
   enzyme: carbamate kinase, gene not recorded; located in chloroplast; evidence: experimental, PMID 8278506. Note: A carbamate kinase activity was detected in an in vitro assay using purified Arabidopsis chloroplasts [PMID 8278506].
   follows step 6

Genes (11): GSR 1, GS2, GSR2, GLN1;5, GLN1.3, GLN1;4, NodGS, CARB, CARA, OTC, BAC2
